Automatic matches of the figure's words to Homo sapiens gene names (unchecked): ING5, VHL, AGO1, PTEN, MTOR, HIPK2, TGFBR1, SMAD2, SMAD3, TRAF6, SMAD4
Automatic matches of the figure's words to Mus musculus gene names (unchecked): Ing5, Vhl, Ago1, Pten, Mtor, Hipk2, Hif1a, Tgfbr1, Smad2, Smad3, Traf6, Tsp1, Smad4, Hc

Caption: Integrated model of angiogenic effect of miRs that are impaired by hypercholesterolemia in EVs within ischemic muscles. Summary of potential role of EV-contained miRs that are impaired by hypercholesterolemia in ischemic muscles. Collectively, these miRs combine their physiological functions to promote angiogenesis and neovascularization through activation of multiple pathways
Paper: Hypercholesterolemia Impairs the Expression of Angiogenic MicroRNAs in Extracellular Vesicles Within Ischemic Skeletal Muscles. Nozha Raguema, et al. Noncoding RNA. 2026 Feb;12(1). PMC12922120, F6
Pathway figure: Integrated model of angiogenic effect of miRs that are impaired by hypercholesterolemia in EVs within ischemic muscles
